Automatic matches of the figure's words to Homo sapiens gene names (unchecked): MRGPRX2, BTK, KIT, TSLP, SIGLEC6

Caption: Targeted pathway and receptors in chronic urticaria
Paper: Emerging IgE and non-IgE targeted therapies for chronic
urticaria. Krishan D. Chhiba, et al. Ann Allergy Asthma Immunol. 2026 Mar;136(3). PMC12874352, F1
Pathway figure: Targeted pathway and receptors in chronic urticaria
